# MAP2K3
Type: protein
Organism: Homo sapiens
Identifier: P46734
Protein name: Dual specificity mitogen-activated protein kinase kinase 3

Curated causal relations that act on it:
- TAOK2 (Serine/threonine-protein kinase TAO2) up-regulates the activity of MAP2K3 by binding.
  Evidence (PMID 10497253; in vitro): Cotransfection experiments suggested that tao2 selectively activates mek3 and mek6 but not meks 1, 4, or 7.
- LRRK2 (Leucine-rich repeat serine/threonine-protein kinase 2) up-regulates the activity of MAP2K3 by phosphorylation.
  Evidence (PMID 20067578; Homo sapiens): LRRK2 phosphorylates MKK3 and MKK7 in vitro but has a relatively minor effect on MKK6 phosphorylation.
- MAP3K11 (Mitogen-activated protein kinase kinase kinase 11) up-regulates the activity of MAP2K3 by phosphorylation.
  Evidence (PMID 9003778; Homo sapiens, COS-1 cell): Immunoprecipitated mlk-3 catalyzed the phosphorylation of sek1 in vitro, and co-transfected mlk-3 induced phosphorylation of sek1 and mkk3 at sites required for activation, suggesting direct regulation of these protein kinases.
- MAP3K3 (Mitogen-activated protein kinase kinase kinase 3) up-regulates the activity of MAP2K3 by phosphorylation at Ser218 (ISGYLVDsVAKTMDA).
  Evidence (PMID 9162092; Homo sapiens, COS-7 cell): These data indicate that mkk3 is preferentially activated by mekk3, whereas mkk4 is activated both by mekk2 and mekk3.
- MAP3K4 (Mitogen-activated protein kinase kinase kinase 4) up-regulates the activity of MAP2K3 by phosphorylation.
  Evidence (PMID 9305639; Homo sapiens, COS-7 cell): These results, therefore, suggest that mtk1 directly phosphorylates and activates mkk3, mkk6 and sek1.
- MAP3K5 (Mitogen-activated protein kinase kinase kinase 5) up-regulates the activity of MAP2K3 by phosphorylation at Ser218 (ISGYLVDsVAKTMDA).
  Evidence (PMID 19920149; Homo sapiens): Ask1 is a member of a mapkkk family and functions as an upstream kinase engaged in c-jun nh2-terminal kinase (jnk)/p38 signaling via the phosphorylation and activation of mapkks, such as mkk3, -4, -6, and -7
  Evidence (PMID 8974401; Chlorocebus aethiops, COS cell): ASK1 activated SEK1 and MKK3 up to 7.0- and 11.8-fold, respectively
- MAP3K7 (Mitogen-activated protein kinase kinase kinase 7) up-regulates the activity of MAP2K3 by phosphorylation.
  Evidence (PMID 21902831; Homo sapiens, myoblast): TAK1 can phosphorylate and activate MAP kinase kinase 3/6 (MKK3/6), and numerous studies have demonstrated a requirement for MKK3/6 activity in the initiation of myoblast differentiation, again in a p38-dependent manner.
  Evidence (PMID 17299140; Mus musculus): Taken together, our data indicate that TAK1 and TAB1 play a pivotal role as upstream signal transducers activating the MKK3-p38 MAPK signaling cascade that leads to the induction of type I collagen expression by TGF-beta(1). In addition, our findings also suggest that TAK1 has a novel function in regulation of the steady-state protein levels of MKK3 and p38 MAPK.
- TAOK1 (Serine/threonine-protein kinase TAO1) up-regulates the activity of MAP2K3 by phosphorylation at Ser218 (ISGYLVDsVAKTMDA).
  Evidence (PMID 9786855; Homo sapiens, HEK-293 cell): The activation of and binding to MEK3 by TAO1 implicates TAO1 in the regulation of the p38-containing stress-responsive MAP kinase pathway
- TAOK2 (Serine/threonine-protein kinase TAO2) up-regulates the activity of MAP2K3 by phosphorylation at Ser218 (ISGYLVDsVAKTMDA).
  Evidence (PMID 11279118; Homo sapiens, HEK-293 cell): Suggesting that tao2 selectively activates mek3 and mek6 of the p38 pathway in intact cells